Relations of Homo sapiens NADSYN1 in Comparative Toxicogenomics Database, through Pathway Commons
Gene-to-gene relations here were derived automatically, often by joining two papers through a shared chemical. They need not mean that one gene acts on the other.

NADSYN1 controls production of NAD [PMID 12547821].
NADSYN1 has its expression controlled by NOG [PMID 27188386].
NADSYN1 is affected by 2,2',4,4'-Tetrabromodiphenyl ether [PMID 31675489]; 2,4,6-tribromophenol [PMID 31675489]; 4,4'-sulfonyldiphenol [PMID 31601247]; ATP [PMID 12547821]; all-trans-retinoic acid [PMID 33167477]; ammonium chloride [PMID 12547821]; atrazine [PMID 22378314]; benzo[a]pyrene [PMID 22316170, 27901495, 30157460]; benzo[e]pyrene [PMID 30157460]; bisphenol A [PMID 21786754, 25047013, 30816183, 30903817, 31675489]; cisplatin [PMID 27392435]; clothianidin [PMID 31626844]; cyclosporin A [PMID 19770486, 25562108]; dorsomorphin [PMID 27188386]; doxorubicin [PMID 30031762]; ethyl methanesulfonate [PMID 23649840]; formaldehyde [PMID 23649840]; ivermectin [PMID 32959892]; lead(0) [PMID 19921347]; methapyrilene [PMID 30157460]; methyl methanesulfonate [PMID 23649840]; phenobarbital [PMID 19159669]; phenylmercury acetate [PMID 26272509, 27188386]; sunitinib [PMID 31533062]; temozolomide [PMID 31758290].
NADSYN1 is affected by valproic acid [PMID 29154799].